MNXR116923: reaction in the MetaNetX namespace

Reaction: 1-(methylsulfanyl)-9-aci-nitrononane + an oxidized flavin + H2O = (E)-9-(methylsulfanyl)nonanal oxime + a reduced flavin + O2
Not balanced or not checked.

The same reaction in each source database:
- MetaCyc RXN-11419: (E)-9-(methylsulfanyl)nonanal oxime + dioxygen + a reduced [NADPH-hemoprotein reductase] => 1-(methylsulfanyl)-9-aci-nitrononane + an oxidized [NADPH-hemoprotein reductase] + H2O
